Pathway figure: Copper in the tumor microenvironment and tumor metastasis
Paper: Copper in the tumor microenvironment and tumor metastasis. Tetsuro Kamiya. J Clin Biochem Nutr. 2022 Jul;71(1):22-28. PMC9309082, F2
Automatic matches of the figure's words to Homo sapiens gene names (unchecked): ATOX1, HDAC1, MEF2A, MEF2D, TET1, SOD3

Caption: Cu-dependent and epigenetic SOD3 regulation. 1. Cu-dependent pathway. The Cu chaperone Atox-1 is expressed in the nucleus under several conditions and binds to the proximal promoter region of SOD3. The transcription activity of Atox-1 has been confirmed in several cells such as smooth muscle cells and monocytes/macrophages. 2. Histone de/acetylation pathway. The de/acetylation within the SOD3 promoter is involved in its regulation. Our previous studies suggested that MEF2 proteins bind to MEF2 response motif (TTAATAATAA) and function as scaffold proteins that interact with histone acetyltransferase p300. On the other hand, HDAC1-mediated histone deacetylation plays a key role in SOD3 silencing. The lined or dotted arrows indicate the addition or removal of histone or DNA marks, respectively. 3. Histone de/methylation pathway. Trimethylated-H3K27 is well recognized as the marker of gene reduction. We demonstrated that JMJD3, a histone demethylase, reduces the level of H3K27me3 within the SOD3 promoter region and is involved in its induction. 4. DNA de/methylation pathway. DNMTs transfer methyl residues to cytosines within CpG sequences and reduce target gene expression. TET1, a DNA demethylase, plays a key role in the removal of methyl residues from the SOD3 promoter region, which induces its expression.
